Pathway figure: Dependencies associated with loss-of-function alterations
Paper: Comprehensive investigation of the molecular basis of cancer dependencies suggests therapeutic options for breast cancer. Rui Ding, et al. Cancer Biol Med. 2025 Dec 15;22(12). PMC12724301, F3
Possible Homo sapiens genes, matched automatically to the figure's text: CDS2, RPP25L, MAGOH, NMT1, CTPS1, CTPS2, IMPDH2, IMPDH1, CCDC9, RPL36A, GAK, VAPA, UBALD2, ADSS2, EAF1, ADSS1, ATP6V1C1, MATR3, CDS1, GTF2A1, CEPT1, CHPT1, PC, FASN, OXSM, UAP1, UAP1L1, IDH3A, IDH2, SCD, FADS2, G6PD, GPI, PGD, GAPDH, RPIA, TKT, RPE, GFPT1, ACAT1, CS, FH, ASS1, ASL, GNPNAT1, CHKA, IHH, IH, PGM3

Caption: Dependencies associated with loss-of-function alterations. (A) Diagram of collateral synthetic lethality and three types of metabolic synthetic lethality. (B) Significant correlations of dependencies with the mRNA expression of their paralogs. Points are labeled with gene dependencies. The R values and P values were from linear regression analysis that adjusted for intrinsic subtypes. (C) Gene dependencies with explicit metabolic pathway annotation were selected from all significant paralog synthetic lethality. Details of selected paralog synthetic lethality and corresponding metabolic annotations are listed. (D) Metabolic pathway map involving metabolic synthetic lethal gene pairs. Gene pairs are highlighted with a colored background, and dependencies are marked with red letters
